Organism: Escherichia coli K-12 MG1655
Source: RegulonDB 14.5
Location: 755177-765150, forward strand
Promoter sequences: the transcription start is the capital letter

Genes in order:
1. sdhC (b0721): succinate:quinone oxidoreductase, membrane protein SdhC
2. sdhD (b0722): succinate:quinone oxidoreductase, membrane protein SdhD
3. sdhA (b0723): succinate:quinone oxidoreductase, FAD binding protein
4. sdhB (b0724): succinate:quinone oxidoreductase, [Fe-S] cluster binding protein
5. b0725 (b0725)
6. sucA (b0726): subunit of E1(0) component of 2-oxoglutarate dehydrogenase
7. sucB (b0727): 2-oxoglutarate dehydrogenase E2 subunit
8. sucC (b0728): succinyl-CoA synthetase subunit β
9. sucD (b0729): succinyl-CoA synthetase subunit α
10. sdhX (b4764): small regulatory RNA SdhX

Transcription units:
- sdhC, sdhD, sdhA, sdhB; activated by Fur, Nac; repressed by Fur. Weak evidence, PMID 37026477.
- sdhC, sdhD; activated by Nac. Weak evidence, PMID 36685725.
- sucA, sucB, from promoter sucAp (sigma38), start -120 from sucA, sequence cgtaacaaagaaatgcaggaaatctttaaaaactgcccctgacactaagacagtttttaaAggttccttcgcgagccacta; repressed by FNR, ArcA-phosphorylated, IHF; ends at a mapped terminator. Weak evidence, PMID 3897791, 9720032.
- sdhD, sdhA, sdhB, from promoter sdhDp (sigma70), start -156 from sdhD, sequence aggtttcgagcaagcttccgcgattatgggcagcttcttcgtcaaatttatcatgtggggCatccttaccgctctggcgta; activated by CRP-cyclic-AMP; ends at a mapped terminator. Weak evidence, PMID 3309132, 3897791, 31992590.
- sucA, sucB, sucC, sucD, sdhX, from promoter sucAp (sigma38), start -120 from sucA, sequence cgtaacaaagaaatgcaggaaatctttaaaaactgcccctgacactaagacagtttttaaAggttccttcgcgagccacta; repressed by FNR, ArcA-phosphorylated, IHF. Strong evidence, PMID 2548486, 3543212, 9720032, 15699038, 30497599.
- sdhC, sdhD, sdhA, sdhB, b0725, sucA, sucB, sucC, sucD, sdhX, from promoter sdhCp (sigma70), start -219 from sdhC, sequence cgacaaactatatgtaggttaattgtaatgattttgtgaacagcctatactgccgccaggTctccggaacaccctgcaatc; activated by [2Fe-2S] cluster, ArcA-phosphorylated, CRP-cyclic-AMP; repressed by ArcA-phosphorylated, FNR, RyhB. Strong evidence, PMID 3086287, 6383359, 9720032, 31271063, 34475859, 30541135, 30591570, 21272324, 32385082, 21980479, 28644990, 31734389, 23274360.

Operon: sdhCDAB-sucABCD-sdhX
